# tdcABCDEFG

Organism: Escherichia coli K-12 MG1655
Source: RegulonDB 14.5
Location: 3258285-3267065, reverse strand
Promoter sequences: the transcription start is the capital letter

Genes in order:
1. tdcA (b3118): DNA-binding transcriptional activator TdcA
2. tdcB (b3117): catabolic threonine dehydratase
3. tdcC (b3116): threonine/serine:H+ symporter TdcC
4. tdcD (b3115): propionate kinase
5. tdcE (b3114): 2-oxobutanoate formate-lyase/pyruvate formate-lyase 4
6. tdcF (b3113): putative enamine/imine deaminase
7. tdcG (b4471): L-serine deaminase III

Transcription units:
- tdcB, tdcC, tdcD, tdcE, tdcF, tdcG, from promoter tdcBp. Weak evidence.
- tdcA, tdcB, tdcC, tdcD, tdcE, tdcF, tdcG, from promoter tdcAp, start -28 from tdcA, sequence aagttaatttgtgagtggtcgcacatatcctgttcatttcattttgatacacttcatgccGtcaatgaggtaattaacgta; activated by FNR, CRP-cyclic-AMP, IHF, TdcA, TdcR. Confirmed evidence, PMID 11251844, 9484901, 7928991, 21464594, 31964733.
